Relations of Homo sapiens KCNJ3 in PhosphoSitePlus, through Pathway Commons

KCNJ3 has its phosphorylation controlled by PRKACA [PMID 19151997, 23305758, 27251275].